Cadmium Chloride
Labeo rohita, Comparative Toxicogenomics Database, MeSH D019256

Cadmium Chloride results in increased expression of protein:
- CRP (PMID 11747291)
